Protein synthesis in Plasmodium cynomolgi strain B
Subsystem of iAM_Pc455, a genome-scale metabolic model of Plasmodium cynomolgi strain B. It holds 1 reaction.
The model file names no subsystems; reactions are grouped by the subsystem or pathway that their identifiers have in BiGG, VMH, KEGG or MetaCyc, so a group may be only a fragment of its pathway.

1. Incorporation of asn-L residue into a protein (PS_asn__L_c)
   L-Asparagine => Asn X Ser FSLASH Thr l + H2O  (cytosol)